Organism: Homo sapiens

Regulation collected from pathway and interaction resources:
1. Binding partners, no direction known: KRTAP12-4 [HuRI, IntAct; PMID 32296183]; KRTAP5-9 [HuRI, IntAct; PMID 32296183]

Intercellular roles and location: intracellular

Target: KRTAP11-1
Identifier: Q8IUC1
Protein name: Keratin-associated protein 11-1